MNXR137107: Ala-His transport via proton symport

Reaction: 2 PMF [side 1] + L-alanyl-L-histidine [side 1] = 2 PMF [side 2] + L-alanyl-L-histidine [side 2]
Mass and charge balanced. Transport between compartments.
Compounds:
- PMF (MNXM01; mnx:PMF), H, charge 1, SMILES [H+]
- L-alanyl-L-histidine (MNXM1368628; chebi:74388), C9H14N4O3, charge 0, SMILES C[C@H]([NH3+])C(=O)N[C@@H](CC1=CN=CN1)C(=O)[O-]

The same reaction in each source database:
- ModelSEED rxn12594 (Ala-His transport via proton symport): 2 H+ [outside] + Ala-His [outside] = 2 H+ [inside] + Ala-His [inside]
